Organism: Mus musculus (Mouse)

Member: Beta-ureidopropionase, gene Upb1, UniProt Q8VC97, EC 3.5.1.6
  3-(carbamoylamino)propanoate + H2O + 2 H(+) = beta-alanine + NH4(+) + CO2 [RHEA:11184]
  3-(carbamoylamino)-2-methylpropanoate + H2O + 2 H(+) = (R)-3-amino-2-methylpropanoate + NH4(+) + CO2 [RHEA:37339]
  Location: Cytoplasm
  Function: Catalyzes a late step in pyrimidine degradation. Converts N-carbamoyl-beta-alanine (3-ureidopropanoate) into beta-alanine, ammonia and carbon dioxide. Likewise, converts N-carbamoyl-beta-aminoisobutyrate (3-ureidoisobutyrate) into beta-aminoisobutyrate, ammonia and carbon dioxide.
  Evidence for the pathway: by similarity

Pathway: pyrimidine nucleotide metabolism (nucleotide metabolism) in Mus musculus (Mouse).
